Non-Glucosylated-Glucose-Acceptors (cpd27677) in ModelSEED biochemistry

formula HOR, charge 0; SMILES *O

Synonyms: a non glucosylated D-glucose acceptor; a non glucosylated D-glucose donor

MetaCyc Non-Glucosylated-Glucose-Acceptors

Formed in:
- H2O + Beta-D-glucosides <=> beta-D-Glucose + Non-Glucosylated-Glucose-Acceptors (rxn17947, EC 3.2.1.21)
- 7-hydroxy-2-indolinone-3-acetic acid + Glucosylated-Glucose-Acceptors <=> 7-(o-beta-glucopyranosyl)-2-oxindole-3-acetic acid + Non-Glucosylated-Glucose-Acceptors (rxn23842)
- Glucosylated-Glucose-Acceptors + IAA-Asp <=> IAA-Asp-N-Glc + Non-Glucosylated-Glucose-Acceptors (rxn25352, EC 2.4.1.-)
- Glucosylated-Glucose-Acceptors + IAA-Glu <=> IAA-Glu-N-Glc + Non-Glucosylated-Glucose-Acceptors (rxn25353, EC 2.4.1.-)
- Indoleacetate + Glucosylated-Glucose-Acceptors <=> IAA-N-Glc + Non-Glucosylated-Glucose-Acceptors (rxn25354, EC 2.4.1.-)
- Luteolin + Glucosylated-Glucose-Acceptors <=> H+ + Orientin + Non-Glucosylated-Glucose-Acceptors (rxn25359, EC 2.4.1.-)
- H+ + 2-indolinone-3-acetate + Glucosylated-Glucose-Acceptors <=> 1-O-{2-oxoindol-3-ylacetyl)-beta-D-glucopyranoside + Non-Glucosylated-Glucose-Acceptors (rxn25364, EC 2.4.1.-)
- 2-oxindole-3-acetyl-asp + Glucosylated-Glucose-Acceptors <=> OxIAA-Asp-N-Glc + Non-Glucosylated-Glucose-Acceptors (rxn25367, EC 2.4.1.-)
- OxIAA-Asp-N-Glc + Glucosylated-Glucose-Acceptors <=> OxIAA-Asp-N-Glc-Glc + Non-Glucosylated-Glucose-Acceptors (rxn25373, EC 2.4.1.-)
- 3-OH-2-oxindole-3-acetate + Glucosylated-Glucose-Acceptors <=> Dioxindole-3-Acetyl-3-O-hexoses + Non-Glucosylated-Glucose-Acceptors (rxn25381)
- H2O + Glucosylated-Glucose-Acceptors <=> beta-D-Glucose + Non-Glucosylated-Glucose-Acceptors (rxn37970, EC 3.2.1.21)
- H2O + Beta-D-glucosides <=> D-Glucose + Non-Glucosylated-Glucose-Acceptors (rxn47486)